# SAH_riboswitch regulon

Organism: Nitrosospira multiformis ATCC 25196
Source: RegPrecise 3
Regulator type: RNA regulatory element
Size: 2 genes in 1 operons
Method: comparative genomics reconstruction; positions are relative to the first gene's start codon

Regulated operons:
Operon ahcY-metF
  Element: CCAGACCGAGGAGCG... at -95 (score 59.3)
  ahcY (Nmul_A2540): Adenosylhomocysteinase (EC 3.3.1.1)
  metF (Nmul_A2539): 5,10-methylenetetrahydrofolate reductase (EC 1.5.1.20)

Biological process: Methionine metabolism
Effector: S-adenosylhomocysteine
Regulator family: RF01057
Regulog: SAH_riboswitch - Various betaproteobacteria
